MNXR134472: reaction in the MetaNetX namespace

Reaction: thebaine = 7-O-acetylsalutaridinol
Not balanced or not checked.
Compounds:
- thebaine (MNXM2564; chebi:59953), C19H22NO3, charge 1, SMILES COC1=CC=C2C[C@@H]3C4=CC=C(OC)[C@@H]5OC1=C2[C@]45CC[NH+]3C
- 7-O-acetylsalutaridinol (MNXM733592; metacycM:7-O-ACETYLSALUTARIDINOL), C21H26NO5, charge 1, SMILES COC1=CC=C2C[C@@H]3C4=C[C@H](OC(C)=O)C(OC)=C[C@]4(CC[NH+]3C)C2=C1O

The same reaction in each source database:
- ModelSEED rxn03262: Salutaridinol acetate = Thebaine
